Curated chemical-gene interactions, Comparative Toxicogenomics Database (part 28 of 110)
Organism: Homo sapiens

- [NOG protein co-treated with Valproic Acid co-treated with the compound co-treated with 4-(5-benzo(1,3)dioxol-5-yl-4-pyridin-2-yl-1H-imidazol-2-yl)benzamide] results in decreased expression of EID2B mRNA (PMID 27188386)
- [NOG protein co-treated with mercuric bromide co-treated with the compound co-treated with 4-(5-benzo(1,3)dioxol-5-yl-4-pyridin-2-yl-1H-imidazol-2-yl)benzamide] results in decreased expression of EID3 mRNA (PMID 27188386)
- [NOG protein co-treated with p-Chloromercuribenzoic Acid co-treated with the compound co-treated with 4-(5-benzo(1,3)dioxol-5-yl-4-pyridin-2-yl-1H-imidazol-2-yl)benzamide] results in decreased expression of EID3 mRNA (PMID 27188386)
- [NOG protein co-treated with Phenylmercuric Acetate co-treated with the compound co-treated with 4-(5-benzo(1,3)dioxol-5-yl-4-pyridin-2-yl-1H-imidazol-2-yl)benzamide] results in increased expression of EIF1 mRNA (PMID 27188386)
- [NOG protein co-treated with Valproic Acid co-treated with the compound co-treated with 4-(5-benzo(1,3)dioxol-5-yl-4-pyridin-2-yl-1H-imidazol-2-yl)benzamide] results in increased expression of EIF2AK3 mRNA (PMID 27188386)
- [NOG protein co-treated with entinostat co-treated with the compound co-treated with 4-(5-benzo(1,3)dioxol-5-yl-4-pyridin-2-yl-1H-imidazol-2-yl)benzamide] results in increased expression of EIF2AK4 mRNA (PMID 27188386)
- [NOG protein co-treated with p-Chloromercuribenzoic Acid co-treated with the compound co-treated with 4-(5-benzo(1,3)dioxol-5-yl-4-pyridin-2-yl-1H-imidazol-2-yl)benzamide] results in decreased expression of EIF2AK4 mRNA (PMID 27188386)
- [NOG protein co-treated with Valproic Acid co-treated with the compound co-treated with 4-(5-benzo(1,3)dioxol-5-yl-4-pyridin-2-yl-1H-imidazol-2-yl)benzamide] results in increased expression of EIF2S1 mRNA (PMID 27188386)
- [NOG protein co-treated with Phenylmercuric Acetate co-treated with the compound co-treated with 4-(5-benzo(1,3)dioxol-5-yl-4-pyridin-2-yl-1H-imidazol-2-yl)benzamide] results in decreased expression of EIF3J-DT mRNA (PMID 27188386)
- [NOG protein co-treated with trichostatin A co-treated with the compound co-treated with 4-(5-benzo(1,3)dioxol-5-yl-4-pyridin-2-yl-1H-imidazol-2-yl)benzamide] results in decreased expression of EIF3J-DT mRNA (PMID 27188386)
- [NOG protein co-treated with Valproic Acid co-treated with the compound co-treated with 4-(5-benzo(1,3)dioxol-5-yl-4-pyridin-2-yl-1H-imidazol-2-yl)benzamide] results in decreased expression of EIF3J-DT mRNA (PMID 27188386)
- [NOG protein co-treated with Phenylmercuric Acetate co-treated with the compound co-treated with 4-(5-benzo(1,3)dioxol-5-yl-4-pyridin-2-yl-1H-imidazol-2-yl)benzamide] results in decreased expression of EIF4B mRNA (PMID 27188386)
- [NOG protein co-treated with mercuric bromide co-treated with the compound co-treated with 4-(5-benzo(1,3)dioxol-5-yl-4-pyridin-2-yl-1H-imidazol-2-yl)benzamide] results in decreased expression of EIF4E3 mRNA (PMID 27188386)
- [NOG protein co-treated with Panobinostat co-treated with the compound co-treated with 4-(5-benzo(1,3)dioxol-5-yl-4-pyridin-2-yl-1H-imidazol-2-yl)benzamide] results in decreased expression of EIF4E3 mRNA (PMID 27188386)
- [NOG protein co-treated with p-Chloromercuribenzoic Acid co-treated with the compound co-treated with 4-(5-benzo(1,3)dioxol-5-yl-4-pyridin-2-yl-1H-imidazol-2-yl)benzamide] results in decreased expression of EIF4E3 mRNA (PMID 27188386)
- [NOG protein co-treated with Phenylmercuric Acetate co-treated with the compound co-treated with 4-(5-benzo(1,3)dioxol-5-yl-4-pyridin-2-yl-1H-imidazol-2-yl)benzamide] results in decreased expression of EIF4E3 mRNA (PMID 27188386)
- [NOG protein co-treated with trichostatin A co-treated with the compound co-treated with 4-(5-benzo(1,3)dioxol-5-yl-4-pyridin-2-yl-1H-imidazol-2-yl)benzamide] results in decreased expression of EIF4E3 mRNA (PMID 27188386)
- [NOG protein co-treated with Valproic Acid co-treated with the compound co-treated with 4-(5-benzo(1,3)dioxol-5-yl-4-pyridin-2-yl-1H-imidazol-2-yl)benzamide] results in decreased expression of EIF4E3 mRNA (PMID 27188386)
- the compound inhibits the reaction [sodium arsenite results in increased phosphorylation of EIF4EBP1 protein] (PMID 38101599)
- [NOG protein co-treated with entinostat co-treated with the compound co-treated with 4-(5-benzo(1,3)dioxol-5-yl-4-pyridin-2-yl-1H-imidazol-2-yl)benzamide] results in increased expression of EIF4EBP1 mRNA (PMID 27188386)
- [NOG protein co-treated with trichostatin A co-treated with the compound co-treated with 4-(5-benzo(1,3)dioxol-5-yl-4-pyridin-2-yl-1H-imidazol-2-yl)benzamide] results in increased expression of EIF4EBP1 mRNA (PMID 27188386)
- [NOG protein co-treated with Valproic Acid co-treated with the compound co-treated with 4-(5-benzo(1,3)dioxol-5-yl-4-pyridin-2-yl-1H-imidazol-2-yl)benzamide] results in increased expression of EIF4EBP1 mRNA (PMID 27188386)
- [NOG protein co-treated with methylmercuric chloride co-treated with the compound co-treated with 4-(5-benzo(1,3)dioxol-5-yl-4-pyridin-2-yl-1H-imidazol-2-yl)benzamide] results in increased expression of EIF5 mRNA (PMID 27188386)
- [NOG protein co-treated with trichostatin A co-treated with the compound co-treated with 4-(5-benzo(1,3)dioxol-5-yl-4-pyridin-2-yl-1H-imidazol-2-yl)benzamide] results in increased expression of EIF5A mRNA (PMID 27188386)
- [NOG protein co-treated with Valproic Acid co-treated with the compound co-treated with 4-(5-benzo(1,3)dioxol-5-yl-4-pyridin-2-yl-1H-imidazol-2-yl)benzamide] results in increased expression of EIF5A mRNA (PMID 27188386)
- [NOG protein co-treated with Phenylmercuric Acetate co-treated with the compound co-treated with 4-(5-benzo(1,3)dioxol-5-yl-4-pyridin-2-yl-1H-imidazol-2-yl)benzamide] results in decreased expression of EIF5A2 mRNA (PMID 27188386)
- [NOG protein co-treated with Phenylmercuric Acetate co-treated with the compound co-treated with 4-(5-benzo(1,3)dioxol-5-yl-4-pyridin-2-yl-1H-imidazol-2-yl)benzamide] results in decreased expression of ELAPOR2 mRNA (PMID 27188386)
- [NOG protein co-treated with trichostatin A co-treated with the compound co-treated with 4-(5-benzo(1,3)dioxol-5-yl-4-pyridin-2-yl-1H-imidazol-2-yl)benzamide] results in decreased expression of ELAVL1 mRNA (PMID 27188386)
- [NOG protein co-treated with entinostat co-treated with the compound co-treated with 4-(5-benzo(1,3)dioxol-5-yl-4-pyridin-2-yl-1H-imidazol-2-yl)benzamide] results in increased expression of ELAVL3 mRNA (PMID 27188386)
- [NOG protein co-treated with Valproic Acid co-treated with the compound co-treated with 4-(5-benzo(1,3)dioxol-5-yl-4-pyridin-2-yl-1H-imidazol-2-yl)benzamide] results in increased expression of ELAVL3 mRNA (PMID 27188386)
- [NOG protein co-treated with Panobinostat co-treated with the compound co-treated with 4-(5-benzo(1,3)dioxol-5-yl-4-pyridin-2-yl-1H-imidazol-2-yl)benzamide] results in increased expression of ELF1 mRNA (PMID 27188386)
- [NOG protein co-treated with Phenylmercuric Acetate co-treated with the compound co-treated with 4-(5-benzo(1,3)dioxol-5-yl-4-pyridin-2-yl-1H-imidazol-2-yl)benzamide] results in increased expression of ELF1 mRNA (PMID 27188386)
- [NOG protein co-treated with trichostatin A co-treated with the compound co-treated with 4-(5-benzo(1,3)dioxol-5-yl-4-pyridin-2-yl-1H-imidazol-2-yl)benzamide] results in increased expression of ELF1 mRNA (PMID 27188386)
- [NOG protein co-treated with Valproic Acid co-treated with the compound co-treated with 4-(5-benzo(1,3)dioxol-5-yl-4-pyridin-2-yl-1H-imidazol-2-yl)benzamide] results in increased expression of ELF1 mRNA (PMID 27188386)
- [NOG protein co-treated with entinostat co-treated with the compound co-treated with 4-(5-benzo(1,3)dioxol-5-yl-4-pyridin-2-yl-1H-imidazol-2-yl)benzamide] results in increased expression of ELF3 mRNA (PMID 27188386)
- [NOG protein co-treated with mercuric bromide co-treated with the compound co-treated with 4-(5-benzo(1,3)dioxol-5-yl-4-pyridin-2-yl-1H-imidazol-2-yl)benzamide] results in increased expression of ELF3 mRNA (PMID 27188386)
- [NOG protein co-treated with Panobinostat co-treated with the compound co-treated with 4-(5-benzo(1,3)dioxol-5-yl-4-pyridin-2-yl-1H-imidazol-2-yl)benzamide] results in increased expression of ELF3 mRNA (PMID 27188386)
- [NOG protein co-treated with Phenylmercuric Acetate co-treated with the compound co-treated with 4-(5-benzo(1,3)dioxol-5-yl-4-pyridin-2-yl-1H-imidazol-2-yl)benzamide] results in increased expression of ELF3 mRNA (PMID 27188386)
- [NOG protein co-treated with trichostatin A co-treated with the compound co-treated with 4-(5-benzo(1,3)dioxol-5-yl-4-pyridin-2-yl-1H-imidazol-2-yl)benzamide] results in increased expression of ELF3 mRNA (PMID 27188386)
- [NOG protein co-treated with Valproic Acid co-treated with the compound co-treated with 4-(5-benzo(1,3)dioxol-5-yl-4-pyridin-2-yl-1H-imidazol-2-yl)benzamide] results in increased expression of ELF3 mRNA (PMID 27188386)
- [NOG protein co-treated with entinostat co-treated with the compound co-treated with 4-(5-benzo(1,3)dioxol-5-yl-4-pyridin-2-yl-1H-imidazol-2-yl)benzamide] results in increased expression of ELF4 mRNA (PMID 27188386)
- [NOG protein co-treated with mercuric bromide co-treated with the compound co-treated with 4-(5-benzo(1,3)dioxol-5-yl-4-pyridin-2-yl-1H-imidazol-2-yl)benzamide] results in increased expression of ELF4 mRNA (PMID 27188386)
- [NOG protein co-treated with Phenylmercuric Acetate co-treated with the compound co-treated with 4-(5-benzo(1,3)dioxol-5-yl-4-pyridin-2-yl-1H-imidazol-2-yl)benzamide] results in increased expression of ELF4 mRNA (PMID 27188386)
- [NOG protein co-treated with Valproic Acid co-treated with the compound co-treated with 4-(5-benzo(1,3)dioxol-5-yl-4-pyridin-2-yl-1H-imidazol-2-yl)benzamide] results in increased expression of ELF4 mRNA (PMID 27188386)
- [NOG protein co-treated with mercuric bromide co-treated with the compound co-treated with 4-(5-benzo(1,3)dioxol-5-yl-4-pyridin-2-yl-1H-imidazol-2-yl)benzamide] results in increased expression of ELF5 mRNA (PMID 27188386)
- [NOG protein co-treated with Panobinostat co-treated with the compound co-treated with 4-(5-benzo(1,3)dioxol-5-yl-4-pyridin-2-yl-1H-imidazol-2-yl)benzamide] results in increased expression of ELF5 mRNA (PMID 27188386)
- [NOG protein co-treated with Phenylmercuric Acetate co-treated with the compound co-treated with 4-(5-benzo(1,3)dioxol-5-yl-4-pyridin-2-yl-1H-imidazol-2-yl)benzamide] results in increased expression of ELF5 mRNA (PMID 27188386)
- [NOG protein co-treated with trichostatin A co-treated with the compound co-treated with 4-(5-benzo(1,3)dioxol-5-yl-4-pyridin-2-yl-1H-imidazol-2-yl)benzamide] results in increased expression of ELF5 mRNA (PMID 27188386)
- [NOG protein co-treated with Valproic Acid co-treated with the compound co-treated with 4-(5-benzo(1,3)dioxol-5-yl-4-pyridin-2-yl-1H-imidazol-2-yl)benzamide] results in increased expression of ELF5 mRNA (PMID 27188386)
- [NOG protein co-treated with Phenylmercuric Acetate co-treated with the compound co-treated with 4-(5-benzo(1,3)dioxol-5-yl-4-pyridin-2-yl-1H-imidazol-2-yl)benzamide] results in decreased expression of ELFN2 mRNA (PMID 27188386)
- [NOG protein co-treated with entinostat co-treated with the compound co-treated with 4-(5-benzo(1,3)dioxol-5-yl-4-pyridin-2-yl-1H-imidazol-2-yl)benzamide] results in increased expression of ELK3 mRNA (PMID 27188386)
- [NOG protein co-treated with mercuric bromide co-treated with the compound co-treated with 4-(5-benzo(1,3)dioxol-5-yl-4-pyridin-2-yl-1H-imidazol-2-yl)benzamide] results in increased expression of ELK3 mRNA (PMID 27188386)
- [NOG protein co-treated with methylmercuric chloride co-treated with the compound co-treated with 4-(5-benzo(1,3)dioxol-5-yl-4-pyridin-2-yl-1H-imidazol-2-yl)benzamide] results in increased expression of ELK3 mRNA (PMID 27188386)
- [NOG protein co-treated with Panobinostat co-treated with the compound co-treated with 4-(5-benzo(1,3)dioxol-5-yl-4-pyridin-2-yl-1H-imidazol-2-yl)benzamide] results in increased expression of ELK3 mRNA (PMID 27188386)
- [NOG protein co-treated with Phenylmercuric Acetate co-treated with the compound co-treated with 4-(5-benzo(1,3)dioxol-5-yl-4-pyridin-2-yl-1H-imidazol-2-yl)benzamide] results in increased expression of ELK3 mRNA (PMID 27188386)
- [NOG protein co-treated with trichostatin A co-treated with the compound co-treated with 4-(5-benzo(1,3)dioxol-5-yl-4-pyridin-2-yl-1H-imidazol-2-yl)benzamide] results in increased expression of ELK3 mRNA (PMID 27188386)
- [NOG protein co-treated with Valproic Acid co-treated with the compound co-treated with 4-(5-benzo(1,3)dioxol-5-yl-4-pyridin-2-yl-1H-imidazol-2-yl)benzamide] results in increased expression of ELK3 mRNA (PMID 27188386)
- [NOG protein co-treated with Vorinostat co-treated with the compound co-treated with 4-(5-benzo(1,3)dioxol-5-yl-4-pyridin-2-yl-1H-imidazol-2-yl)benzamide] results in increased expression of ELK3 mRNA (PMID 27188386)
- [NOG protein co-treated with Phenylmercuric Acetate co-treated with the compound co-treated with 4-(5-benzo(1,3)dioxol-5-yl-4-pyridin-2-yl-1H-imidazol-2-yl)benzamide] results in decreased expression of ELK4 mRNA (PMID 27188386)
- [NOG protein co-treated with Valproic Acid co-treated with the compound co-treated with 4-(5-benzo(1,3)dioxol-5-yl-4-pyridin-2-yl-1H-imidazol-2-yl)benzamide] results in decreased expression of ELK4 mRNA (PMID 27188386)
- [NOG protein co-treated with Phenylmercuric Acetate co-treated with the compound co-treated with 4-(5-benzo(1,3)dioxol-5-yl-4-pyridin-2-yl-1H-imidazol-2-yl)benzamide] results in increased expression of ELL2 mRNA (PMID 27188386)
- [NOG protein co-treated with Valproic Acid co-treated with the compound co-treated with 4-(5-benzo(1,3)dioxol-5-yl-4-pyridin-2-yl-1H-imidazol-2-yl)benzamide] results in increased expression of ELL2 mRNA (PMID 27188386)
- [NOG protein co-treated with Phenylmercuric Acetate co-treated with the compound co-treated with 4-(5-benzo(1,3)dioxol-5-yl-4-pyridin-2-yl-1H-imidazol-2-yl)benzamide] results in increased expression of ELMO1 mRNA (PMID 27188386)
- [NOG protein co-treated with belinostat co-treated with the compound co-treated with 4-(5-benzo(1,3)dioxol-5-yl-4-pyridin-2-yl-1H-imidazol-2-yl)benzamide] results in increased expression of ELMOD1 mRNA (PMID 27188386)
- [NOG protein co-treated with entinostat co-treated with the compound co-treated with 4-(5-benzo(1,3)dioxol-5-yl-4-pyridin-2-yl-1H-imidazol-2-yl)benzamide] results in increased expression of ELMOD1 mRNA (PMID 27188386)
- [NOG protein co-treated with mercuric bromide co-treated with the compound co-treated with 4-(5-benzo(1,3)dioxol-5-yl-4-pyridin-2-yl-1H-imidazol-2-yl)benzamide] results in increased expression of ELMOD1 mRNA (PMID 27188386)
- [NOG protein co-treated with Panobinostat co-treated with the compound co-treated with 4-(5-benzo(1,3)dioxol-5-yl-4-pyridin-2-yl-1H-imidazol-2-yl)benzamide] results in increased expression of ELMOD1 mRNA (PMID 27188386)
- [NOG protein co-treated with trichostatin A co-treated with the compound co-treated with 4-(5-benzo(1,3)dioxol-5-yl-4-pyridin-2-yl-1H-imidazol-2-yl)benzamide] results in increased expression of ELMOD1 mRNA (PMID 27188386)
- [NOG protein co-treated with Valproic Acid co-treated with the compound co-treated with 4-(5-benzo(1,3)dioxol-5-yl-4-pyridin-2-yl-1H-imidazol-2-yl)benzamide] results in increased expression of ELMOD1 mRNA (PMID 27188386)
- [NOG protein co-treated with Phenylmercuric Acetate co-treated with the compound co-treated with 4-(5-benzo(1,3)dioxol-5-yl-4-pyridin-2-yl-1H-imidazol-2-yl)benzamide] results in increased expression of ELMOD2 mRNA (PMID 27188386)
- [NOG protein co-treated with Valproic Acid co-treated with the compound co-treated with 4-(5-benzo(1,3)dioxol-5-yl-4-pyridin-2-yl-1H-imidazol-2-yl)benzamide] results in increased expression of ELOA mRNA (PMID 27188386)
- [NOG protein co-treated with Phenylmercuric Acetate co-treated with the compound co-treated with 4-(5-benzo(1,3)dioxol-5-yl-4-pyridin-2-yl-1H-imidazol-2-yl)benzamide] results in increased expression of ELOC mRNA (PMID 27188386)
- [NOG protein co-treated with Phenylmercuric Acetate co-treated with the compound co-treated with 4-(5-benzo(1,3)dioxol-5-yl-4-pyridin-2-yl-1H-imidazol-2-yl)benzamide] results in increased expression of ELOVL1 mRNA (PMID 27188386)
- [NOG protein co-treated with Valproic Acid co-treated with the compound co-treated with 4-(5-benzo(1,3)dioxol-5-yl-4-pyridin-2-yl-1H-imidazol-2-yl)benzamide] results in increased expression of ELOVL1 mRNA (PMID 27188386)
- [NOG protein co-treated with belinostat co-treated with the compound co-treated with 4-(5-benzo(1,3)dioxol-5-yl-4-pyridin-2-yl-1H-imidazol-2-yl)benzamide] results in decreased expression of ELOVL2 mRNA (PMID 27188386)
- [NOG protein co-treated with Panobinostat co-treated with the compound co-treated with 4-(5-benzo(1,3)dioxol-5-yl-4-pyridin-2-yl-1H-imidazol-2-yl)benzamide] results in decreased expression of ELOVL2 mRNA (PMID 27188386)
- [NOG protein co-treated with Phenylmercuric Acetate co-treated with the compound co-treated with 4-(5-benzo(1,3)dioxol-5-yl-4-pyridin-2-yl-1H-imidazol-2-yl)benzamide] results in decreased expression of ELOVL2 mRNA (PMID 27188386)
- [NOG protein co-treated with trichostatin A co-treated with the compound co-treated with 4-(5-benzo(1,3)dioxol-5-yl-4-pyridin-2-yl-1H-imidazol-2-yl)benzamide] results in decreased expression of ELOVL2 mRNA (PMID 27188386)
- [NOG protein co-treated with trichostatin A co-treated with the compound co-treated with 4-(5-benzo(1,3)dioxol-5-yl-4-pyridin-2-yl-1H-imidazol-2-yl)benzamide] results in decreased expression of ELOVL4 mRNA (PMID 27188386)
- [NOG protein co-treated with Phenylmercuric Acetate co-treated with the compound co-treated with 4-(5-benzo(1,3)dioxol-5-yl-4-pyridin-2-yl-1H-imidazol-2-yl)benzamide] results in decreased expression of ELOVL5 mRNA (PMID 27188386)
- [NOG protein co-treated with Phenylmercuric Acetate co-treated with the compound co-treated with 4-(5-benzo(1,3)dioxol-5-yl-4-pyridin-2-yl-1H-imidazol-2-yl)benzamide] results in increased expression of ELOVL7 mRNA (PMID 27188386)
- [NOG protein co-treated with entinostat co-treated with the compound co-treated with 4-(5-benzo(1,3)dioxol-5-yl-4-pyridin-2-yl-1H-imidazol-2-yl)benzamide] results in decreased expression of ELP4 mRNA (PMID 27188386)
- [NOG protein co-treated with Panobinostat co-treated with the compound co-treated with 4-(5-benzo(1,3)dioxol-5-yl-4-pyridin-2-yl-1H-imidazol-2-yl)benzamide] results in decreased expression of ELP4 mRNA (PMID 27188386)
- [NOG protein co-treated with Phenylmercuric Acetate co-treated with the compound co-treated with 4-(5-benzo(1,3)dioxol-5-yl-4-pyridin-2-yl-1H-imidazol-2-yl)benzamide] results in decreased expression of ELP4 mRNA (PMID 27188386)
- [NOG protein co-treated with trichostatin A co-treated with the compound co-treated with 4-(5-benzo(1,3)dioxol-5-yl-4-pyridin-2-yl-1H-imidazol-2-yl)benzamide] results in decreased expression of ELP4 mRNA (PMID 27188386)
- [NOG protein co-treated with Valproic Acid co-treated with the compound co-treated with 4-(5-benzo(1,3)dioxol-5-yl-4-pyridin-2-yl-1H-imidazol-2-yl)benzamide] results in decreased expression of ELP4 mRNA (PMID 27188386)
- [NOG protein co-treated with Valproic Acid co-treated with the compound co-treated with 4-(5-benzo(1,3)dioxol-5-yl-4-pyridin-2-yl-1H-imidazol-2-yl)benzamide] results in increased expression of ELP6 mRNA (PMID 27188386)
- [NOG protein co-treated with Phenylmercuric Acetate co-treated with the compound co-treated with 4-(5-benzo(1,3)dioxol-5-yl-4-pyridin-2-yl-1H-imidazol-2-yl)benzamide] results in increased expression of EME2 mRNA (PMID 27188386)
- [NOG protein co-treated with Phenylmercuric Acetate co-treated with the compound co-treated with 4-(5-benzo(1,3)dioxol-5-yl-4-pyridin-2-yl-1H-imidazol-2-yl)benzamide] results in increased expression of EMILIN2 mRNA (PMID 27188386)
- [NOG protein co-treated with Panobinostat co-treated with the compound co-treated with 4-(5-benzo(1,3)dioxol-5-yl-4-pyridin-2-yl-1H-imidazol-2-yl)benzamide] results in decreased expression of EMILIN3 mRNA (PMID 27188386)
- [NOG protein co-treated with Phenylmercuric Acetate co-treated with the compound co-treated with 4-(5-benzo(1,3)dioxol-5-yl-4-pyridin-2-yl-1H-imidazol-2-yl)benzamide] results in decreased expression of EMILIN3 mRNA (PMID 27188386)
- [NOG protein co-treated with Vorinostat co-treated with the compound co-treated with 4-(5-benzo(1,3)dioxol-5-yl-4-pyridin-2-yl-1H-imidazol-2-yl)benzamide] results in decreased expression of EMILIN3 mRNA (PMID 27188386)
- [NOG protein co-treated with Phenylmercuric Acetate co-treated with the compound co-treated with 4-(5-benzo(1,3)dioxol-5-yl-4-pyridin-2-yl-1H-imidazol-2-yl)benzamide] results in decreased expression of EML4 mRNA (PMID 27188386)
- [NOG protein co-treated with trichostatin A co-treated with the compound co-treated with 4-(5-benzo(1,3)dioxol-5-yl-4-pyridin-2-yl-1H-imidazol-2-yl)benzamide] results in increased expression of EML4 mRNA (PMID 27188386)
- [NOG protein co-treated with Valproic Acid co-treated with the compound co-treated with 4-(5-benzo(1,3)dioxol-5-yl-4-pyridin-2-yl-1H-imidazol-2-yl)benzamide] results in increased expression of EML4 mRNA (PMID 27188386)
- [NOG protein co-treated with Valproic Acid co-treated with the compound co-treated with 4-(5-benzo(1,3)dioxol-5-yl-4-pyridin-2-yl-1H-imidazol-2-yl)benzamide] results in increased expression of EML6 mRNA (PMID 27188386)
- [NOG protein co-treated with Panobinostat co-treated with the compound co-treated with 4-(5-benzo(1,3)dioxol-5-yl-4-pyridin-2-yl-1H-imidazol-2-yl)benzamide] results in increased expression of EMP1 mRNA (PMID 27188386)
- [NOG protein co-treated with Phenylmercuric Acetate co-treated with the compound co-treated with 4-(5-benzo(1,3)dioxol-5-yl-4-pyridin-2-yl-1H-imidazol-2-yl)benzamide] results in increased expression of EMP1 mRNA (PMID 27188386)
- [NOG protein co-treated with trichostatin A co-treated with the compound co-treated with 4-(5-benzo(1,3)dioxol-5-yl-4-pyridin-2-yl-1H-imidazol-2-yl)benzamide] results in increased expression of EMP1 mRNA (PMID 27188386)
- [NOG protein co-treated with Vorinostat co-treated with the compound co-treated with 4-(5-benzo(1,3)dioxol-5-yl-4-pyridin-2-yl-1H-imidazol-2-yl)benzamide] results in increased expression of EMP1 mRNA (PMID 27188386)
- [NOG protein co-treated with Phenylmercuric Acetate co-treated with the compound co-treated with 4-(5-benzo(1,3)dioxol-5-yl-4-pyridin-2-yl-1H-imidazol-2-yl)benzamide] results in decreased expression of EMP2 mRNA (PMID 27188386)
- [NOG protein co-treated with Valproic Acid co-treated with the compound co-treated with 4-(5-benzo(1,3)dioxol-5-yl-4-pyridin-2-yl-1H-imidazol-2-yl)benzamide] results in increased expression of EMP2 mRNA (PMID 27188386)
- [NOG protein co-treated with entinostat co-treated with the compound co-treated with 4-(5-benzo(1,3)dioxol-5-yl-4-pyridin-2-yl-1H-imidazol-2-yl)benzamide] results in decreased expression of EMSY mRNA (PMID 27188386)
- [NOG protein co-treated with Phenylmercuric Acetate co-treated with the compound co-treated with 4-(5-benzo(1,3)dioxol-5-yl-4-pyridin-2-yl-1H-imidazol-2-yl)benzamide] results in decreased expression of EMSY mRNA (PMID 27188386)
- [NOG protein co-treated with trichostatin A co-treated with the compound co-treated with 4-(5-benzo(1,3)dioxol-5-yl-4-pyridin-2-yl-1H-imidazol-2-yl)benzamide] results in decreased expression of EMSY mRNA (PMID 27188386)
- [NOG protein co-treated with Valproic Acid co-treated with the compound co-treated with 4-(5-benzo(1,3)dioxol-5-yl-4-pyridin-2-yl-1H-imidazol-2-yl)benzamide] results in decreased expression of EMSY mRNA (PMID 27188386)
- [NOG protein co-treated with Phenylmercuric Acetate co-treated with the compound co-treated with 4-(5-benzo(1,3)dioxol-5-yl-4-pyridin-2-yl-1H-imidazol-2-yl)benzamide] results in decreased expression of EMX2 mRNA (PMID 27188386)
- [NOG protein co-treated with trichostatin A co-treated with the compound co-treated with 4-(5-benzo(1,3)dioxol-5-yl-4-pyridin-2-yl-1H-imidazol-2-yl)benzamide] results in decreased expression of EMX2 mRNA (PMID 27188386)
- [NOG protein co-treated with Valproic Acid co-treated with the compound co-treated with 4-(5-benzo(1,3)dioxol-5-yl-4-pyridin-2-yl-1H-imidazol-2-yl)benzamide] results in decreased expression of EMX2 mRNA (PMID 27188386)
- [NOG protein co-treated with Phenylmercuric Acetate co-treated with the compound co-treated with 4-(5-benzo(1,3)dioxol-5-yl-4-pyridin-2-yl-1H-imidazol-2-yl)benzamide] results in decreased expression of EMX2OS mRNA (PMID 27188386)
- [NOG protein co-treated with trichostatin A co-treated with the compound co-treated with 4-(5-benzo(1,3)dioxol-5-yl-4-pyridin-2-yl-1H-imidazol-2-yl)benzamide] results in decreased expression of EMX2OS mRNA (PMID 27188386)
- [NOG protein co-treated with Valproic Acid co-treated with the compound co-treated with 4-(5-benzo(1,3)dioxol-5-yl-4-pyridin-2-yl-1H-imidazol-2-yl)benzamide] results in decreased expression of EMX2OS mRNA (PMID 27188386)
- [NOG protein co-treated with Phenylmercuric Acetate co-treated with the compound co-treated with 4-(5-benzo(1,3)dioxol-5-yl-4-pyridin-2-yl-1H-imidazol-2-yl)benzamide] results in decreased expression of ENAH mRNA (PMID 27188386)
- [NOG protein co-treated with trichostatin A co-treated with the compound co-treated with 4-(5-benzo(1,3)dioxol-5-yl-4-pyridin-2-yl-1H-imidazol-2-yl)benzamide] results in decreased expression of ENAH mRNA (PMID 27188386)
- [NOG protein co-treated with Valproic Acid co-treated with the compound co-treated with 4-(5-benzo(1,3)dioxol-5-yl-4-pyridin-2-yl-1H-imidazol-2-yl)benzamide] results in decreased expression of ENAH mRNA (PMID 27188386)
- [NOG protein co-treated with Phenylmercuric Acetate co-treated with the compound co-treated with 4-(5-benzo(1,3)dioxol-5-yl-4-pyridin-2-yl-1H-imidazol-2-yl)benzamide] results in decreased expression of ENC1 mRNA (PMID 27188386)
- [NOG protein co-treated with trichostatin A co-treated with the compound co-treated with 4-(5-benzo(1,3)dioxol-5-yl-4-pyridin-2-yl-1H-imidazol-2-yl)benzamide] results in increased expression of ENC1 mRNA (PMID 27188386)
- [NOG protein co-treated with Phenylmercuric Acetate co-treated with the compound co-treated with 4-(5-benzo(1,3)dioxol-5-yl-4-pyridin-2-yl-1H-imidazol-2-yl)benzamide] results in increased expression of ENDOD1 mRNA (PMID 27188386)
- [NOG protein co-treated with Valproic Acid co-treated with the compound co-treated with 4-(5-benzo(1,3)dioxol-5-yl-4-pyridin-2-yl-1H-imidazol-2-yl)benzamide] results in increased expression of ENDOG mRNA (PMID 27188386)
- [NOG protein co-treated with Phenylmercuric Acetate co-treated with the compound co-treated with 4-(5-benzo(1,3)dioxol-5-yl-4-pyridin-2-yl-1H-imidazol-2-yl)benzamide] results in decreased expression of ENHO mRNA (PMID 27188386)
- [NOG protein co-treated with trichostatin A co-treated with the compound co-treated with 4-(5-benzo(1,3)dioxol-5-yl-4-pyridin-2-yl-1H-imidazol-2-yl)benzamide] results in increased expression of ENO1 mRNA (PMID 27188386)
- [NOG protein co-treated with Valproic Acid co-treated with the compound co-treated with 4-(5-benzo(1,3)dioxol-5-yl-4-pyridin-2-yl-1H-imidazol-2-yl)benzamide] results in increased expression of ENO1 mRNA (PMID 27188386)
- [NOG protein co-treated with Phenylmercuric Acetate co-treated with the compound co-treated with 4-(5-benzo(1,3)dioxol-5-yl-4-pyridin-2-yl-1H-imidazol-2-yl)benzamide] results in decreased expression of ENO2 mRNA (PMID 27188386)
- [NOG protein co-treated with trichostatin A co-treated with the compound co-treated with 4-(5-benzo(1,3)dioxol-5-yl-4-pyridin-2-yl-1H-imidazol-2-yl)benzamide] results in decreased expression of ENO2 mRNA (PMID 27188386)
- [NOG protein co-treated with Valproic Acid co-treated with the compound co-treated with 4-(5-benzo(1,3)dioxol-5-yl-4-pyridin-2-yl-1H-imidazol-2-yl)benzamide] results in decreased expression of ENO2 mRNA (PMID 27188386)
- [NOG protein co-treated with p-Chloromercuribenzoic Acid co-treated with the compound co-treated with 4-(5-benzo(1,3)dioxol-5-yl-4-pyridin-2-yl-1H-imidazol-2-yl)benzamide] results in decreased expression of ENO3 mRNA (PMID 27188386)
- [NOG protein co-treated with Phenylmercuric Acetate co-treated with the compound co-treated with 4-(5-benzo(1,3)dioxol-5-yl-4-pyridin-2-yl-1H-imidazol-2-yl)benzamide] results in decreased expression of ENO3 mRNA (PMID 27188386)
- [NOG protein co-treated with trichostatin A co-treated with the compound co-treated with 4-(5-benzo(1,3)dioxol-5-yl-4-pyridin-2-yl-1H-imidazol-2-yl)benzamide] results in decreased expression of ENO3 mRNA (PMID 27188386)
- [NOG protein co-treated with Valproic Acid co-treated with the compound co-treated with 4-(5-benzo(1,3)dioxol-5-yl-4-pyridin-2-yl-1H-imidazol-2-yl)benzamide] results in decreased expression of ENO3 mRNA (PMID 27188386)
- [NOG protein co-treated with trichostatin A co-treated with the compound co-treated with 4-(5-benzo(1,3)dioxol-5-yl-4-pyridin-2-yl-1H-imidazol-2-yl)benzamide] results in increased expression of ENOSF1 mRNA (PMID 27188386)
- [NOG protein co-treated with Valproic Acid co-treated with the compound co-treated with 4-(5-benzo(1,3)dioxol-5-yl-4-pyridin-2-yl-1H-imidazol-2-yl)benzamide] results in increased expression of ENOSF1 mRNA (PMID 27188386)
- [NOG protein co-treated with Panobinostat co-treated with the compound co-treated with 4-(5-benzo(1,3)dioxol-5-yl-4-pyridin-2-yl-1H-imidazol-2-yl)benzamide] results in increased expression of ENOX1 mRNA (PMID 27188386)
- [NOG protein co-treated with Phenylmercuric Acetate co-treated with the compound co-treated with 4-(5-benzo(1,3)dioxol-5-yl-4-pyridin-2-yl-1H-imidazol-2-yl)benzamide] results in increased expression of ENOX1 mRNA (PMID 27188386)

Compound: dorsomorphin (MeSH C516138)
